Pathway: UMP biosynthesis via de novo pathway
Organism: Williopsis jadinii (Torula yeast) (Cyberlindnera jadinii)

Class: Pyrimidine metabolism

Sub-pathway: UMP from orotate
Step 2 of 2: Orotidine 5'-phosphate decarboxylase, gene URA3, UniProt O94127, EC 4.1.1.23
  orotidine 5'-phosphate + H(+) = UMP + CO2 [RHEA:11596]
